Death Receptor Signaling (SBML model, repository KevinJChen/cellcollective)

Publication: PMID 20221256

Cytokines such as TNF and FASL can trigger death or survival depending on cell lines and cellular conditions. The mechanistic details of how a cell chooses among these cell fates are still unclear. The understanding of these processes is important since they are altered in many diseases, including cancer and AIDS. Using a discrete modelling formalism, we present a mathematical model of cell fate decision recapitulating and integrating the most consistent facts extracted from the literature. This model provides a generic high-level view of the interplays between NFkappaB pro-survival pathway, RIP1-dependent necrosis, and the apoptosis pathway in response to death receptor-mediated signals. Wild type simulations demonstrate robust segregation of cellular responses to receptor engagement. Model simulations recapitulate documented phenotypes of protein knockdowns and enable the prediction of the effects of novel knockdowns. In silico experiments simulate the outcomes following ligand removal at different stages, and suggest experimental approaches to further validate and specialise the model for particular cell types. We also propose a reduced conceptual model implementing the logic of the decision process. This analysis gives specific predictions regarding cross-talks between the three pathways, as well as the transient role of RIP1 protein in necrosis, and confirms the phenotypes of novel perturbations. Our wild type and mutant simulations provide novel insights to restore apoptosis in defective cells. The model analysis expands our understanding of how cell fate decision is made. Moreover, our current model can be used to assess contradictory or controversial data from the literature. Ultimately, it constitutes a valuable reasoning tool to delineate novel experiments.

Compartments: extracellular; cytosol

Species
- FASL: symbol S_1; in extracellular; fixed. Fas ligand (TNF superfamily, member 6) UniProt Accession ID: P48023
- FADD: symbol S_4; in extracellular; fixed. Fas (TNFRSF6)-associated via death domain [Homo sapiens(human)] Uniprot ID: Q13158
- TNF: symbol S_12; in extracellular; fixed. tumor necrosis factor (TNF superfamily, member 2) UniProt Accession ID: P01375
- SMAC: symbol S_2; in cytosol; initial 0; levels 0-1. Diablo, IAP-binding mitochondrial protein [Homo sapiens(human)]
- RIP1k: symbol S_3; in cytosol; initial 0; levels 0-1. RIP1K represents to the kinase activity of RIP1 [1]. Receptor (TNFRSF)-interacting serine-threonine kinase 1 [Homo sapiens
- NFkB: symbol S_5; in cytosol; initial 0; levels 0-1. Nuclear factor of kappa light polypeptide gene enhancer in B-cells 1 [Homo sapiens(human)] UniProt Accession ID: P19838
- TNFR: symbol S_6; in cytosol; initial 0; levels 0-1. TNFR represents the engagement of TNF receptor by TNF [1]. Tumor necrosis factor receptor superfamily, member 1A [Homo sapiens
- RIP1: symbol S_7; in cytosol; initial 0; levels 0-1. Receptor (TNFRSF)-interacting serine-threonine kinase 1 [Homo sapiens(human
- Cyt_c: symbol S_8; in cytosol; initial 0; levels 0-1. Cyt_c represents the release of cytochrome c from the mitochondria [1]. Cytochrome c
- BCL2: symbol S_9; in cytosol; initial 0; levels 0-1. B-Cell CLL/lymphoma 2 UniProt ID: P10415 Gene Name: BCL2 Gene ID: 596
- ROS: symbol S_10; in cytosol; initial 0; levels 0-1. Represents reactive oxygen intermediaries/species.
- MPT: symbol S_11; in cytosol; initial 0; levels 0-1. MPT represents the permeabilization of necrotic mitochondria [1].
- cIAP: symbol S_13; in cytosol; initial 0; levels 0-1. cIAP stands for cIAP1 or cIAP2 [1]. Baculoviral IAP repeat containing 3 [Homo sapiens
- cFLIP: symbol S_14; in cytosol; initial 0; levels 0-1. CASP8 and FADD-like apoptosis regulator [Homo sapiens(human)]
- survival: symbol S_15; in cytosol; initial 0; levels 0-1. Represents cell survival [1].
- RIP1ub: symbol S_16; in cytosol; initial 0; levels 0-1. RIP1ub represents the K63-linked ubiquitin conjugation of RIP1 [1]. Receptor (TNFRSF)-interacting serine-threonine kinase 1 [Homo sapiens
- DISC-TNF: symbol S_17; in cytosol; initial 0; levels 0-1. DISC-TNF (TNF complex II) is a protein complex that acts as a signaling platform that assembles following TNFR1 engagement [1].
- CASP3: symbol S_18; in cytosol; initial 0; levels 0-1. Caspase 3, apoptosis-related cysteine peptidase [Homo sapiens
- CASP8: symbol S_19; in cytosol; initial 0; levels 0-1. Caspase 8, apoptosis-related cysteine peptidase [Homo sapiens
- NonACD: symbol S_20; in cytosol; initial 0; levels 0-1. Represents Non-apoptotic Cell Death [1].
- DISC-FAS: symbol S_21; in cytosol; initial 0; levels 0-1. DISC-FAS is a protein complex that acts as a signaling platform [1].
- apoptosome: symbol S_22; in cytosol; initial 0; levels 0-1. Represents the apoptosome, an multimeric protein complex that mediates the activation of apoptosis [1,2].
- IKK: symbol S_23; in cytosol; initial 0; levels 0-1. Inhibitor of kappa light polypeptide gene enhancer in B-cells, kinase beta [Homo sapiens(human)]
- apoptosis: symbol S_24; in cytosol; initial 0; levels 0-1. Represents the cell event: apoptosis [1, 2].
- ATP: symbol S_25; in cytosol; initial 0; levels 0-1. Adenosine Triphosphate Pubchem ID: 5957
- XIAP: symbol S_26; in cytosol; initial 0; levels 0-1. X-linked inhibitor of apoptosis [Homo sapiens (human)]
- BAX: symbol S_27; in cytosol; initial 0; levels 0-1. BAX represents BAX (or BAK) activation by insertion into the outer membrane of mitochondria and oligomerization [1]. BCL2-associated X protein [
- MOMP: symbol S_28; in cytosol; initial 0; levels 0-1. Represents mitochondrial outer membrane permeabilisation [1].

Logical rules
- SMAC: level 1 if S_28 = 1; otherwise 0
   inputs: MOMP (activates)
   MOMP activates SMAC [1].
- RIP1k: level 1 if S_7 = 1; otherwise 0
   inputs: RIP1 (activates)
    RIP1 activates RIP1k [1,2].
- NFkB: level 1 if S_23 = 1 and not (S_18 = 1); otherwise 0
   inputs: CASP3 (inhibits), IKK (activates)
   IKK activates NFkB, while CASP3 deactivates NFkB and is dominant over IKK [1].
- TNFR: level 1 if S_12 = 1; otherwise 0
   inputs: TNF (activates)
   TNF binds its receptor and activates it [1].
- RIP1: level 1 if S_21 = 1 and not (S_19 = 1) or S_6 = 1 and not (S_19 = 1); otherwise 0
   inputs: CASP8 (inhibits), DISC-FAS (activates), TNFR (activates)
   RIP1 can be activated by TNFR or DISC-FAS, but is deactivated by CASP8 [1].
- Cyt_c: level 1 if S_28 = 1; otherwise 0
   inputs: MOMP (activates)
   MOMP activates Cyt_c [1].
- BCL2: level 1 if S_5 = 1; otherwise 0
   inputs: NFkB (activates)
   NFkB activated BCL2 [1].
- ROS: level 1 if S_3 = 1 and not (S_5 = 1) or S_11 = 1 and not (S_5 = 1); otherwise 0
   inputs: RIP1k (activates), MPT (activates), NFkB (inhibits)
   MPT and RIP1k can each activate ROS, while NFkB inhibits ROS and is dominant over both activators [1].
- MPT: level 1 if S_10 = 1 and not (S_9 = 1); otherwise 0
   inputs: ROS (activates), BCL2 (inhibits)
   MPT is activated by ROS and deactivated by BCL2. BCL2 is dominant over ROS [1].
- cIAP: level 1 if S_13 = 1 and not (S_2 = 1) or S_5 = 1 and not (S_2 = 1); otherwise 0
   inputs: SMAC (inhibits), cIAP (activates), NFkB (activates)
   NFkB and cIAP activate cIAP. SMAC deactivates cIAP and is dominant over both activators [1].
- cFLIP: level 1 if S_5 = 1; otherwise 0
   inputs: NFkB (activates)
   NFkB activates cFLIP [1].
- survival: level 1 if S_5 = 1; otherwise 0
   inputs: NFkB (activates)
   NFkB activates survival [1].
- RIP1ub: level 1 if S_13 = 1 and S_7 = 1; otherwise 0
   inputs: cIAP (activates), RIP1 (activates)
   RIP1 and cIAP are both required for activation of RIP1ub [1].
- DISC-TNF: level 1 if S_6 = 1 and S_4 = 1; otherwise 0
   inputs: FADD (activates), TNFR (activates)
   FADD and TNFR must both be active to form DISC-TNF [1,2].
- CASP3: level 1 if S_22 = 1 and not (S_26 = 1); otherwise 0
   inputs: XIAP (inhibits), apoptosome (activates)
   The apoptosome activates CASP3 and XIAP deactivates CASP3 and is dominant over the activity of apoptosome [1].
- CASP8: level 1 if S_21 = 1 and not (S_14 = 1) or S_17 = 1 and not (S_14 = 1) or S_18 = 1 and not (S_14 = 1); otherwise 0
   inputs: DISC-TNF (activates), CASP3 (activates), cFLIP (inhibits), DISC-FAS (activates)
   CASP3, DISC-FAS and DISC-TNF are each independent activators of CASP8. cFLIP is a negative regulator of CASP8 and is dominant over all positive regulators [1].
- NonACD: level 1 if not (S_25 = 1) or not (S_25 = 1); otherwise 0
   inputs: ATP (inhibits)
   NonACD is activate in the absence of ATP [1].
- DISC-FAS: level 1 if S_1 = 1 and S_4 = 1; otherwise 0
   inputs: FADD (activates), FASL (activates)
   FADD and FASL activate DISC-FAS [1,2].
- apoptosome: level 1 if S_8 = 1 and S_25 = 1 and not (S_26 = 1); otherwise 0
   inputs: Cyt_c (activates), ATP (activates), XIAP (inhibits)
   Cyt_c and ATP are bother required for the activation of the apoptosome. XIAP is a negative regulator of the apoptosome and is dominant over both positive regulators [1].
- IKK: level 1 if S_16 = 1; otherwise 0
   inputs: RIP1ub (activates)
   RIP1ub activates IKK [1].
- apoptosis: level 1 if S_18 = 1; otherwise 0
   inputs: CASP3 (activates)
   Casp3 activates apoptosis [1,2,3].
- ATP: level 1 if not (S_11 = 1); otherwise 0
   inputs: MPT (inhibits)
   MPT deactivates ATP [1].
- XIAP: level 1 if S_5 = 1 and not (S_2 = 1); otherwise 0
   inputs: SMAC (inhibits), NFkB (activates)
   NFkB activates XIAP, while SMAC inhibits XIAP and is dominant over NFkB [1].
- BAX: level 1 if S_19 = 1 and not (S_9 = 1); otherwise 0
   inputs: BCL2 (inhibits), CASP8 (activates)
   Casp8 activates Bax, while BCL2 inhibits BAX and is dominant over the activity of Casp8 [1].
- MOMP: level 1 if S_27 = 1 or S_11 = 1; otherwise 0
   inputs: BAX (activates), MPT (activates)
   MOMPcan be activated by either BAX or MPT [1].